2,3-dimethylmalate lyase
EC 4.1.3.32
Class: Lyases > Carbon-carbon lyases > Oxo-acid-lyases
Systematic name: (2R,3S)-2,3-dimethylmalate pyruvate-lyase (propanoate-forming)
Also called: 2,3-dimethylmalate pyruvate-lyase; (2R,3S)-2,3-dimethylmalate pyruvate-lyase

## Reaction
* (2R,3S)-2,3-dimethylmalate = propanoate + pyruvate

## Reactions in KEGG
* (2R,3S)-2,3-Dimethylmalate <=> Propanoate + Pyruvate (R01355)

## Substrates
* (2R,3S)-2,3-dimethylmalate

## Products
* propanoate; pyruvate

## Pathways
* Nicotinate and nicotinamide metabolism (map00760)
* Microbial metabolism in diverse environments (map01120)

## Orthologs
* 2,3-dimethylmalate lyase (dml, K20454)

## History
* EC 4.1.3.32 created 1981

## References
* Pirzer P et al. Nicotinic acid metabolism. 2,3-Dimethylmalate lyase. Hoppe Seylers Z Physiol Chem 360:1693-702 (1979) PMID:527937
* Alhapel A et al. Molecular and functional analysis of nicotinate catabolism in Eubacterium barkeri. Proc Natl Acad Sci U S A 103:12341-6 (2006) PMID:16894175
